rpph1 (ZFIN:ZDB-GENE-041229-3)
Organism: Danio rerio
Type: Gene Ontology causal activity model

Annotated activities:
- ZDB-GENE-041229-3 acts causally upstream of or within tRNA 5'-leader removal [direct assay: PMID 8702867]
Other statements:
- ZDB-GENE-041229-3 (contributes to ribonuclease P activity) [direct assay: PMID 8702867]
- ZDB-GENE-041229-3 (part of ribonuclease P complex) [direct assay: PMID 8702867]